ankyrin repeat and LEM domain-containing protein 2
KEGG ortholog K21412
Symbol: ANKLE2, LEM4

Diseases
- Primary microcephaly (H00269)

Functional classification
- KEGG Orthology (KO) > Brite Hierarchies > Protein families: genetic information processing > Chromosome and associated proteins
- Chromosome and associated proteins > Eukaryotic type > Chromatin remodeling factors > Other chromatin remodeling factors

Genes in model organisms
- Homo sapiens (human): ANKLE2
- Mus musculus (house mouse): Ankle2
- Drosophila melanogaster (fruit fly): Ankle2
- Caenorhabditis elegans (nematode): lem-4
- Rattus norvegicus (rat): Ankle2
- Danio rerio (zebrafish): ankle2, 569920

References
- Asencio C et al. Coordination of kinase and phosphatase activities by Lem4 enables nuclear envelope reassembly during mitosis. Cell 150:122-35 (2012) PMID:22770216
